Caption: DHODH is an enzyme of pyrimidine biosynthesis. (A) Pathway of de novo pyrimidine biosynthesis in A. fumigatus. Enzyme names, classification (according to the Nomenclature Committee of the International Union of Biochemistry and Molecular Biology; www.chem.qmul.ac.uk/iubmb/enzyme/), and predicted A. fumigatus genes (from KEGG; www.genome.jp/kegg/ and EnsemblFungi; www.fungi.ensembl.org/index.html/) are listed next to each step of the pathway. (B) Reaction catalyzed by DHODH. In mammals and many fungi, DHODH is located at the mitochondria, where a transmembrane domain anchors the enzyme to the outside of the inner mitochondrial membrane. In the intermembrane space, DHODH catalyzes the oxidation of dihydroorotate to orotate. FMN and ubiquinone from the mitochondrial membrane (coenzyme Q) act as electron acceptors in the reaction.
Paper: F901318 represents a novel class of antifungal drug that inhibits dihydroorotate dehydrogenase. Jason D. Oliver, et al. Proc Natl Acad Sci U S A. 2016 Nov 8;113(45):12809-12814. PMC5111691, SF2
Pathway figure: DHODH is an enzyme of pyrimidine biosynthesis
